Regulon: DVU1964/DVU1967 regulon
Species: Desulfovibrio vulgaris str. Miyazaki F
Database: RegPrecise 3
Regulator family: Rrf2
Regulator locus tag: DvMF_0623, DvMF_0622
Regulog: DVU1964/DVU1967 - Desulfovibrionales
Regulator type: Transcription factor
Size: 4 genes in 1 operons
Method: comparative genomics reconstruction; positions are relative to the first gene's start codon

Regulated operons:
- DVU1967-DvMF_0624-DvMF_0625-DvMF_0626. Sites: ATTCATACGAAATTAATCTGATT at -155 (score 5.9); AACGAAATTGCATCAATATACAT at -110 (score 4.1). Genes: DVU1967 (DvMF_0623): Transcriptional regulator, Rrf2 family; DvMF_0624: FAD-dependent pyridine nucleotide-disulphide oxidoreductase; DvMF_0625: hypothetical protein; DvMF_0626: response regulator receiver protein.
